Causal activity model. Organism: Danio rerio.

1. activity of vmp1 [mutant phenotype: PMID 31526472]
   is causally upstream of or within lipoprotein transport [mutant phenotype: PMID 31526472]

2. activity of vmp1 [mutant phenotype: PMID 31526472]
   is causally upstream of or within autophagy [mutant phenotype: PMID 31526472]

Gene products: vmp1

Model: ZDB-PUB-190919-1 vmp1